monepantel sulfone
Ovis aries, Comparative Toxicogenomics Database, MeSH C553923

Interactions in context:
- monepantel sulfone inhibits the reaction [ABCG2 protein results in increased transport of bisbenzimide ethoxide trihydrochloride] (PMID 24389113)

Effects on cell and tissue processes:
- monepantel sulfone inhibits the reaction [ABCG2 protein affects positive regulation of transport], in Madin Darby Canine Kidney Cells (PMID 24389113)
